# NONO-SFPQ complex

Organism: Homo sapiens
Source: CORUM
Cell line: H295R adrenocortical cells
Purification: coimmunoprecipitation; electrophoretic mobility shift assay
Reference: PMID 11897684

The first 57 bp upstream of the transcription initiation site of the human CYP17 gene are essential for both basal and cAMP-dependent transcription. EMSA showed the formation of three DNA-protein complexes involved in CYP17 gene regulation. The fastest complex contained NR5A1 (SF-1) and NONO, the intermediate complex contained NONO and SFPQ, and the slowest complex contained the NONO-NR5A1-SFPQ complex.

Subunits (2):
- NONO (non-POU domain containing octamer binding): Non-POU domain-containing octamer-binding protein
- SFPQ (splicing factor proline and glutamine rich): Splicing factor, proline- and glutamine-rich

Synonyms: NONO-PSF complex
Functions: regulation of DNA-templated transcription; steroid biosynthetic process
